Ligands:
1. EHT 1864 (inhibitor, inhibition)
2. EHop 016 (inhibitor, inhibition)
3. NSC 23766 (inhibitor, inhibition)

Target: Rac1